Microsomal-membrane protein
KEGG compound C03788

[Properties]
- Formula: C4H6N2O3R2

[Reactions]
- Diphosphate + Microsomal-membrane protein <=> Orthophosphate + O-Phospho-microsomal-membrane protein (R04312, EC 2.7.99.1)

[Comment]
- Generic compound in reaction hierarchy

[Cross-references]
- PubChem: 6537
